Organism: Nitrosospira multiformis (strain ATCC 25196 / NCIMB 11849 / C 71)

Member: S-adenosylmethionine:tRNA ribosyltransferase-isomerase, gene queA (Nmul_A2430), UniProt Q2Y6A2, EC 2.4.99.17
  7-aminomethyl-7-carbaguanosine(34) in tRNA + S-adenosyl-L-methionine = epoxyqueuosine(34) in tRNA + adenine + L-methionine + 2 H(+) [RHEA:32155]
  Location: Cytoplasm
  Evidence for the pathway: by sequence model
Member: NADPH-dependent 7-cyano-7-deazaguanine reductase, gene queF (Nmul_A0644), UniProt Q2YBC0, EC 1.7.1.13
  7-aminomethyl-7-carbaguanine + 2 NADP(+) = 7-cyano-7-carbaguanine + 2 NADPH + 3 H(+) [RHEA:13409]
  Location: Cytoplasm
  Evidence for the pathway: by sequence model
Member: Queuine tRNA-ribosyltransferase, gene tgt (Nmul_A2429), UniProt Q2Y6A3, EC 2.4.2.29
  7-aminomethyl-7-carbaguanine + guanosine(34) in tRNA = 7-aminomethyl-7-carbaguanosine(34) in tRNA + guanine [RHEA:24104]
  Cofactors: Zn(2+)
  Evidence for the pathway: by sequence model

Pathway: tRNA-queuosine biosynthesis (trna modification) in Nitrosospira multiformis (strain ATCC 25196 / NCIMB 11849 / C 71).
